Air Pollutants (part 29 of 72)
Homo sapiens, Comparative Toxicogenomics Database, MeSH D000393

- 2-methyl-2H-pyrazole-3-carboxylic acid (2-methyl-4-o-tolylazophenyl)amide inhibits the reaction [[[Air Pollutants results in increased abundance of Particulate Matter] which results in increased abundance of Polycyclic Aromatic Hydrocarbons] which results in increased expression of IL33 protein] (PMID 35527008)
- [[Air Pollutants results in increased abundance of Particulate Matter] results in increased abundance of [Polycyclic Aromatic Hydrocarbons co-treated with Endotoxins]] which results in increased expression of IL33 mRNA (PMID 35527008)
- ethyl 6-(N-(2-chloro-4-fluorophenyl)sulfamoyl)cyclohex-1-ene-1-carboxylate inhibits the reaction [[[Air Pollutants results in increased abundance of Particulate Matter] which results in increased abundance of Polycyclic Aromatic Hydrocarbons] which results in increased expression of IL33 mRNA] (PMID 35527008)
- ethyl 6-(N-(2-chloro-4-fluorophenyl)sulfamoyl)cyclohex-1-ene-1-carboxylate inhibits the reaction [[[Air Pollutants results in increased abundance of Particulate Matter] which results in increased abundance of Polycyclic Aromatic Hydrocarbons] which results in increased expression of IL33 protein] (PMID 35527008)
- [Smoke results in increased abundance of Air Pollutants] which results in decreased expression of IL33 mRNA (PMID 38245732)
- [Air Pollutants results in increased abundance of Particulate Matter] which results in increased expression of IL34 mRNA (PMID 37586242)
- [Air Pollutants results in increased abundance of Particulate Matter] which results in increased expression of IL36A mRNA (PMID 37586242)
- [Smoke results in increased abundance of Air Pollutants] which results in decreased expression of IL36G mRNA (PMID 38245732)
- [Air Pollutants results in increased abundance of Carbon Monoxide] which affects the methylation of IL4 gene (PMID 33603036)
- [Air Pollutants results in increased abundance of Carbon Monoxide] which results in increased methylation of IL4 gene (PMID 35287715)
- [Air Pollutants results in increased abundance of Ozone] which affects the methylation of IL4 gene (PMID 33603036)
- [Air Pollutants results in increased abundance of Particulate Matter] which affects the methylation of IL4 gene (PMID 33603036)
- [Air Pollutants results in increased abundance of Vanadium] which results in decreased methylation of IL4 promoter (PMID 28424066)
- [Air Pollutants results in increased abundance of Ozone] which affects the expression of IL4I1 mRNA (PMID 35430440)
- [Air Pollutants results in increased abundance of Ozone] which affects the expression of IL5RA mRNA (PMID 35430440)
- [Smoke results in increased abundance of Air Pollutants] which results in increased expression of IL5RA mRNA (PMID 38245732)
- [Air Pollutants results in increased abundance of [Carbon co-treated with Particulate Matter]] which results in increased secretion of IL6 protein (PMID 31268311)
- [Air Pollutants results in increased abundance of Ozone] which results in increased expression of IL6 mRNA (PMID 22196529, 28046113)
- [Air Pollutants results in increased abundance of Ozone] which results in increased expression of IL6 protein (PMID 22196529, 24641287)
- [Air Pollutants results in increased abundance of Particulate Matter analog] which results in increased expression of IL6 mRNA (PMID 38156290)
- [Air Pollutants results in increased abundance of [Particulate Matter co-treated with Carbon co-treated with Sulfur Dioxide co-treated with Nitrogen Oxides co-treated with Carbon Monoxide]] which results in increased secretion of IL6 protein (PMID 31268311)
- [Air Pollutants results in increased abundance of [Particulate Matter co-treated with Carbon co-treated with Sulfur Dioxide co-treated with Nitrogen Oxides]] which results in increased secretion of IL6 protein (PMID 31268311)
- [Air Pollutants results in increased abundance of Particulate Matter] which affects the secretion of IL6 protein (PMID 29843032)
- [Air Pollutants results in increased abundance of Particulate Matter] which results in increased expression of IL6 mRNA (PMID 26382838, 28649040, 29843032)
- [Air Pollutants results in increased abundance of Particulate Matter] which results in increased expression of IL6 protein (PMID 33007542, 35795853)
- [Air Pollutants results in increased abundance of Particulate Matter] which results in increased secretion of IL6 protein (PMID 26382838, 30278417, 32487172)
- [Air Pollutants results in increased abundance of Vehicle Emissions] which results in increased expression of IL6 mRNA (PMID 26039251, 35150043)
- [Ascorbic Acid co-treated with neohesperidin co-treated with pycnogenols co-treated with Tocopherols co-treated with Hyaluronic Acid] inhibits the reaction [[Air Pollutants results in increased abundance of Vehicle Emissions] which results in increased expression of IL6 mRNA] (PMID 35150043)
- Atorvastatin inhibits the reaction [Air Pollutants results in increased expression of IL6 mRNA] (PMID 19482827)
- Atorvastatin inhibits the reaction [Air Pollutants results in increased expression of IL6 protein] (PMID 19482827)
- Curcumin inhibits the reaction [[Air Pollutants results in increased abundance of Particulate Matter] which results in increased secretion of IL6 protein] (PMID 38698414)
- IL6 gene SNP affects the reaction [Air Pollutants results in increased expression of IL6 protein] (PMID 19750100, 19750100)
- IL6 gene SNP affects the susceptibility to [[Air Pollutants results in increased abundance of Vehicle Emissions] which results in increased abundance of Nitrogen Dioxide] (PMID 24056475)
- IL6 promoter SNP affects the susceptibility to [Air Pollutants results in increased abundance of Particulate Matter] (PMID 26911440)
- IL6 promoter SNP affects the susceptibility to [[Vehicle Emissions results in increased abundance of Air Pollutants] which results in increased abundance of Particulate Matter] (PMID 25133672)
- [MIR149 mRNA affects the susceptibility to [Air Pollutants results in increased abundance of Particulate Matter]] which results in decreased expression of IL6 mRNA (PMID 34331613)
- salvianolic acid B inhibits the reaction [[Air Pollutants results in increased abundance of Particulate Matter] which results in increased expression of IL6 protein] (PMID 35795853)
- [Smoke results in increased abundance of Air Pollutants] which results in decreased expression of IL6 protein (PMID 38245732)
- ST2825 inhibits the reaction [[Air Pollutants results in increased abundance of Particulate Matter] which results in increased expression of IL6 protein] (PMID 35795853)
- [TAB2 mRNA affects the susceptibility to [Air Pollutants results in increased abundance of Particulate Matter]] which results in increased expression of IL6 mRNA (PMID 34331613)
- [Air Pollutants results in increased abundance of Particulate Matter] which results in decreased methylation of IL6ST gene (PMID 36442402)
- [Air Pollutants results in increased abundance of Particulate Matter] which results in increased expression of IL6ST mRNA (PMID 36442402)
- [Smoke results in increased abundance of Air Pollutants] which results in decreased expression of IL6ST mRNA (PMID 38245732)
- [Air Pollutants results in increased abundance of Particulate Matter] which results in decreased expression of ILF2 mRNA (PMID 37586242)
- [Air Pollutants results in increased abundance of Ozone] which affects the expression of ILF3 mRNA (PMID 35430440)
- [Smoke results in increased abundance of Air Pollutants] which results in increased expression of ILK mRNA (PMID 38245732)
- [Air Pollutants results in increased abundance of Particulate Matter] which results in decreased expression of ILKAP mRNA (PMID 37586242)
- [Air Pollutants results in increased abundance of Particulate Matter] which results in increased expression of ILRUN mRNA (PMID 37586242)
- [Air Pollutants results in increased abundance of Particulate Matter] which results in decreased expression of IMMP1L mRNA (PMID 37586242)
- [Air Pollutants results in increased abundance of Ozone] which affects the expression of IMMP2L mRNA (PMID 35430440)
- [Air Pollutants results in increased abundance of Ozone] which affects the expression of IMMT mRNA (PMID 35430440)
- [Air Pollutants results in increased abundance of Particulate Matter] which results in decreased expression of IMPA1 mRNA (PMID 37586242)
- [[Coal results in increased abundance of Smoke] which results in increased abundance of Air Pollutants] which results in decreased expression of IMPA1 mRNA (PMID 26468118)
- [Air Pollutants results in increased abundance of Particulate Matter] which results in decreased expression of IMPA2 mRNA (PMID 38156290)
- [Smoke results in increased abundance of Air Pollutants] which results in increased expression of IMPA2 mRNA (PMID 38245732)
- [Air Pollutants results in increased abundance of Particulate Matter] which results in decreased expression of IMPACT mRNA (PMID 37586242)
- [Air Pollutants results in increased abundance of Ozone] which affects the expression of IMPDH1 mRNA (PMID 35430440)
- [Air Pollutants results in increased abundance of Particulate Matter] which results in decreased expression of IMPDH2 mRNA (PMID 37586242)
- [Air Pollutants results in increased abundance of Nitrogen Dioxide] which affects the methylation of INAFM1 gene (PMID 38723642)
- [Air Pollutants results in increased abundance of Ozone] which affects the expression of INAFM1 mRNA (PMID 35430440)
- [Air Pollutants results in increased abundance of Particulate Matter] which affects the methylation of INAFM1 gene (PMID 38723642)
- [Air Pollutants results in increased abundance of Particulate Matter] which results in decreased expression of INAFM1 mRNA (PMID 37586242)
- [Air Pollutants results in increased abundance of Particulate Matter] which results in decreased expression of INCENP mRNA (PMID 38156290)
- [Air Pollutants results in increased abundance of Particulate Matter analog] which results in decreased expression of INF2 mRNA (PMID 38156290)
- [Air Pollutants results in increased abundance of Particulate Matter] which results in decreased expression of INF2 mRNA (PMID 38156290)
- [Air Pollutants results in increased abundance of Particulate Matter] which results in increased expression of INF2 mRNA (PMID 37586242)
- [Air Pollutants results in increased abundance of Particulate Matter] which results in decreased expression of ING3 mRNA (PMID 37586242)
- [Air Pollutants results in increased abundance of Particulate Matter] which results in decreased expression of ING4 mRNA (PMID 37586242)
- [Air Pollutants results in increased abundance of [Acrolein co-treated with methacrylaldehyde co-treated with alpha-pinene co-treated with Ozone]] which results in increased oxidation of ING5 mRNA (PMID 32699268)
- [Air Pollutants results in increased abundance of Particulate Matter analog] which results in decreased expression of INHA mRNA (PMID 38156290)
- [Air Pollutants results in increased abundance of Particulate Matter] which results in decreased expression of INHA mRNA (PMID 38156290)
- [Air Pollutants results in increased abundance of [Acrolein co-treated with methacrylaldehyde co-treated with alpha-pinene co-treated with Ozone]] which results in decreased expression of INHBA mRNA (PMID 32699268)
- [Air Pollutants results in increased abundance of Particulate Matter analog] which results in increased expression of INHBA mRNA (PMID 38156290)
- [Air Pollutants results in increased abundance of Particulate Matter] which results in decreased expression of INHBA mRNA (PMID 37586242)
- [Air Pollutants results in increased abundance of Particulate Matter] which results in increased expression of INHBA mRNA (PMID 26382838, 38156290)
- [Smoke results in increased abundance of Air Pollutants] which results in decreased expression of INHBA mRNA (PMID 38245732)
- [Smoke results in increased abundance of Air Pollutants] which results in decreased expression of INHBB mRNA (PMID 38245732)
- [Air Pollutants results in increased abundance of Particulate Matter] which results in increased expression of INO80E mRNA (PMID 37586242)
- [Air Pollutants results in increased abundance of [Acrolein co-treated with methacrylaldehyde co-treated with alpha-pinene co-treated with Ozone]] which results in increased expression of INPP1 mRNA (PMID 32699268)
- [Air Pollutants results in increased abundance of Particulate Matter] which results in decreased expression of INPP1 mRNA (PMID 37586242)
- [Air Pollutants results in increased abundance of Particulate Matter] which results in increased expression of INPP1 mRNA (PMID 38156290)
- [Air Pollutants results in increased abundance of Ozone] which affects the expression of INPP5A mRNA (PMID 35430440)
- [Air Pollutants results in increased abundance of [Acrolein co-treated with methacrylaldehyde co-treated with alpha-pinene co-treated with Ozone]] which results in increased oxidation of INPP5B mRNA (PMID 32699268)
- [Air Pollutants results in increased abundance of Ozone] which affects the expression of INPP5D mRNA (PMID 35430440)
- [Air Pollutants results in increased abundance of Ozone] which affects the expression of INPP5K mRNA (PMID 35430440)
- [Air Pollutants results in increased abundance of Ozone] which affects the expression of INPPL1 mRNA (PMID 35430440)
- [Air Pollutants results in increased abundance of Ozone] which affects the expression of INSL3 mRNA (PMID 35430440)
- [Air Pollutants results in increased abundance of Particulate Matter] which results in increased expression of INSRR mRNA (PMID 37586242)
- [Air Pollutants results in increased abundance of Particulate Matter] which results in decreased expression of INSYN2B mRNA (PMID 37586242)
- [Air Pollutants results in increased abundance of Ozone] which affects the expression of INTS1 mRNA (PMID 35430440)
- [Air Pollutants results in increased abundance of Particulate Matter] which results in increased expression of INTS1 mRNA (PMID 37586242)
- [Smoke results in increased abundance of Air Pollutants] which results in increased expression of INTS1 mRNA (PMID 38245732)
- [Air Pollutants results in increased abundance of [Acrolein co-treated with methacrylaldehyde co-treated with alpha-pinene co-treated with Ozone]] which results in increased oxidation of INTS10 mRNA (PMID 32699268)
- [Air Pollutants results in increased abundance of [Acrolein co-treated with methacrylaldehyde co-treated with alpha-pinene co-treated with Ozone]] which results in increased oxidation of INTS11 mRNA (PMID 32699268)
- [Smoke results in increased abundance of Air Pollutants] which results in increased expression of INTS11 mRNA (PMID 38245732)
- [Air Pollutants results in increased abundance of Particulate Matter] which results in increased expression of INTS12 mRNA (PMID 38156290)
- [Air Pollutants results in increased abundance of [Acrolein co-treated with methacrylaldehyde co-treated with alpha-pinene co-treated with Ozone]] which results in increased oxidation of INTS13 mRNA (PMID 32699268)
- [Air Pollutants results in increased abundance of Particulate Matter] which results in decreased expression of INTS13 mRNA (PMID 37586242)
- [Air Pollutants results in increased abundance of [Acrolein co-treated with methacrylaldehyde co-treated with alpha-pinene co-treated with Ozone]] which results in increased expression of and results in increased oxidation of INTS14 mRNA (PMID 32699268)
- [[Coal results in increased abundance of Smoke] which results in increased abundance of Air Pollutants] which results in decreased expression of INTS14 mRNA (PMID 26468118)
- [Air Pollutants results in increased abundance of Particulate Matter] which results in increased expression of INTS15 mRNA (PMID 38156290)
- [Air Pollutants results in increased abundance of Particulate Matter] which results in decreased expression of INTS2 mRNA (PMID 37586242)
- [Air Pollutants results in increased abundance of Ozone] which affects the expression of INTS3 mRNA (PMID 35430440)
- [Air Pollutants results in increased abundance of [Acrolein co-treated with methacrylaldehyde co-treated with alpha-pinene co-treated with Ozone]] which results in increased oxidation of INTS4 mRNA (PMID 32699268)
- [Air Pollutants results in increased abundance of [Acrolein co-treated with methacrylaldehyde co-treated with alpha-pinene co-treated with Ozone]] which results in decreased expression of INTS6 mRNA (PMID 32699268)
- [Air Pollutants results in increased abundance of Particulate Matter] which results in increased expression of INTS6-AS1 mRNA (PMID 38156290)
- [Air Pollutants results in increased abundance of [Acrolein co-treated with methacrylaldehyde co-treated with alpha-pinene co-treated with Ozone]] which affects the expression of INTS8 mRNA (PMID 32699268)
- [[Coal results in increased abundance of Smoke] which results in increased abundance of Air Pollutants] which results in decreased expression of INTU mRNA (PMID 26468118)
- [Air Pollutants results in increased abundance of [Acrolein co-treated with methacrylaldehyde co-treated with alpha-pinene co-treated with Ozone]] which results in increased expression of IP6K1 mRNA (PMID 32699268)
- [Air Pollutants results in increased abundance of Particulate Matter] which results in decreased expression of IP6K3 mRNA (PMID 38156290)
- [Smoke results in increased abundance of Air Pollutants] which results in increased expression of IPO11 mRNA (PMID 38245732)
- [Air Pollutants results in increased abundance of Ozone] which affects the expression of IPO4 mRNA (PMID 35430440)
- [Air Pollutants results in increased abundance of [Acrolein co-treated with methacrylaldehyde co-treated with alpha-pinene co-treated with Ozone]] which results in decreased expression of and results in increased oxidation of IPO5 mRNA (PMID 32699268)
- [Air Pollutants results in increased abundance of Particulate Matter] which results in decreased expression of IPO5 mRNA (PMID 37586242)
- [[Coal results in increased abundance of Smoke] which results in increased abundance of Air Pollutants] which results in decreased expression of IPO7 mRNA (PMID 26468118)
- [Smoke results in increased abundance of Air Pollutants] which results in decreased expression of IPO7 mRNA (PMID 38245732)
- [Air Pollutants results in increased abundance of [Acrolein co-treated with methacrylaldehyde co-treated with alpha-pinene co-treated with Ozone]] which results in increased oxidation of IPO8 mRNA (PMID 32699268)
- [Air Pollutants results in increased abundance of Ozone] which affects the expression of IPO9 mRNA (PMID 35430440)
- [Smoke results in increased abundance of Air Pollutants] which results in increased expression of IPO9 mRNA (PMID 38245732)
- [Air Pollutants results in increased abundance of Particulate Matter analog] which results in increased expression of IQCB1 mRNA (PMID 38156290)
- [Air Pollutants results in increased abundance of Particulate Matter] which results in increased expression of IQCB1 mRNA (PMID 38156290)
- [Air Pollutants results in increased abundance of Ozone] which affects the expression of IQCE mRNA (PMID 35430440)
- [Air Pollutants results in increased abundance of Particulate Matter] which results in increased expression of IQCF6 mRNA (PMID 37586242)
- [Smoke results in increased abundance of Air Pollutants] which results in increased expression of IQCJ-SCHIP1 mRNA (PMID 38245732)
- [Air Pollutants results in increased abundance of Particulate Matter analog] which results in decreased expression of IQGAP2 mRNA (PMID 38156290)
- [Air Pollutants results in increased abundance of Particulate Matter] which results in decreased expression of IQGAP2 mRNA (PMID 38156290)
- [Air Pollutants results in increased abundance of [Acrolein co-treated with methacrylaldehyde co-treated with alpha-pinene co-treated with Ozone]] which results in increased expression of IQSEC1 mRNA (PMID 32699268)
- [Air Pollutants results in increased abundance of Ozone] which affects the expression of IQSEC1 mRNA (PMID 35430440)
- [Smoke results in increased abundance of Air Pollutants] which results in increased expression of IQUB mRNA (PMID 38245732)
- [[Coal results in increased abundance of Smoke] which results in increased abundance of Air Pollutants] which results in increased expression of IRAG1 mRNA (PMID 26468118)
- [Air Pollutants results in increased abundance of Ozone] which affects the expression of IRAK1 mRNA (PMID 35430440)
- [Air Pollutants results in increased abundance of Particulate Matter] which results in decreased expression of IRAK1BP1 mRNA (PMID 37586242)
- [Smoke results in increased abundance of Air Pollutants] which results in increased expression of IRAK1BP1 mRNA (PMID 38245732)
- [Air Pollutants results in increased abundance of Particulate Matter analog] which results in increased expression of IRAK2 mRNA (PMID 38156290)
- [Air Pollutants results in increased abundance of Particulate Matter] which results in increased expression of IRAK2 mRNA (PMID 38156290)
- [Smoke results in increased abundance of Air Pollutants] which results in decreased expression of IRAK3 mRNA (PMID 38245732)
- [Air Pollutants results in increased abundance of [Acrolein co-treated with methacrylaldehyde co-treated with alpha-pinene co-treated with Ozone]] which results in increased expression of IRAK4 mRNA (PMID 32699268)
- [Air Pollutants results in increased abundance of [Acrolein co-treated with methacrylaldehyde co-treated with alpha-pinene co-treated with Ozone]] which results in increased oxidation of IREB2 mRNA (PMID 32699268)
- [Smoke results in increased abundance of Air Pollutants] which results in decreased expression of IRF1 mRNA (PMID 38245732)
- [Air Pollutants results in increased abundance of Ozone] which affects the expression of IRF2 mRNA (PMID 35430440)
- [Air Pollutants results in increased abundance of Ozone] which affects the expression of IRF2BPL mRNA (PMID 35430440)
- [Air Pollutants results in increased abundance of Particulate Matter] which results in decreased expression of IRF2BPL mRNA (PMID 37586242)
- [Air Pollutants results in increased abundance of [Acrolein co-treated with methacrylaldehyde co-treated with alpha-pinene co-treated with Ozone]] which results in increased expression of IRF3 mRNA (PMID 32699268)
- [Air Pollutants results in increased abundance of Particulate Matter] which results in increased expression of IRF3 mRNA (PMID 37586242)
- [Air Pollutants results in increased abundance of Particulate Matter] which results in increased phosphorylation of IRF3 protein (PMID 31669364)
- [Air Pollutants results in increased abundance of Particulate Matter] which results in increased expression of IRF5 mRNA (PMID 38156290)
- [Air Pollutants results in increased abundance of Particulate Matter] which results in increased expression of IRF6 mRNA (PMID 37586242)
- [Air Pollutants results in increased abundance of Particulate Matter] which results in decreased expression of IRF9 mRNA (PMID 38156290)
- [Air Pollutants results in increased abundance of [Acrolein co-treated with methacrylaldehyde co-treated with alpha-pinene co-treated with Ozone]] which results in decreased expression of IRGQ mRNA (PMID 32699268)
- [Air Pollutants results in increased abundance of Ozone] which affects the expression of IRGQ mRNA (PMID 35430440)
- [Air Pollutants results in increased abundance of Particulate Matter analog] which results in decreased expression of IRS1 mRNA (PMID 38156290)
- [Air Pollutants results in increased abundance of Particulate Matter] which results in decreased expression of IRS1 mRNA (PMID 37586242, 38156290)
- [Air Pollutants results in increased abundance of Ozone] which affects the expression of IRS2 mRNA (PMID 35430440)
- [Air Pollutants results in increased abundance of Particulate Matter] which results in decreased expression of IRS2 mRNA (PMID 37586242)
- [Air Pollutants results in increased abundance of Particulate Matter analog] which results in decreased expression of IRX2 mRNA (PMID 38156290)
- [Air Pollutants results in increased abundance of Particulate Matter] which results in decreased expression of IRX2 mRNA (PMID 38156290)
- [Air Pollutants results in increased abundance of Particulate Matter analog] which results in decreased expression of IRX3 mRNA (PMID 38156290)
- [Air Pollutants results in increased abundance of Particulate Matter] which results in decreased expression of IRX3 mRNA (PMID 38156290)
- [Smoke results in increased abundance of Air Pollutants] which results in increased expression of IRX3 mRNA (PMID 38245732)
- [Air Pollutants results in increased abundance of [Acrolein co-treated with methacrylaldehyde co-treated with alpha-pinene co-treated with Ozone]] which results in increased oxidation of IRX4 mRNA (PMID 32699268)
- [Air Pollutants results in increased abundance of Particulate Matter] which results in increased expression of IRX4 mRNA (PMID 37586242)
- [Air Pollutants results in increased abundance of Particulate Matter] which results in increased expression of IRX5 mRNA (PMID 37586242)
- [Air Pollutants results in increased abundance of Particulate Matter] which results in decreased expression of ISCA1 mRNA (PMID 37586242)
- [Air Pollutants results in increased abundance of Particulate Matter] which results in decreased expression of ISCA2 mRNA (PMID 37586242)
- [Air Pollutants results in increased abundance of Particulate Matter] which results in decreased expression of ISCU mRNA (PMID 37586242)
- [Air Pollutants results in increased abundance of Particulate Matter analog] which results in decreased expression of ISG15 mRNA (PMID 38156290)
- [Air Pollutants results in increased abundance of Particulate Matter] which results in decreased expression of ISG15 mRNA (PMID 38156290)
- [[Coal results in increased abundance of Smoke] which results in increased abundance of Air Pollutants] which results in decreased expression of ISG15 mRNA (PMID 26468118)
- [Smoke results in increased abundance of Air Pollutants] which results in decreased expression of ISG15 mRNA (PMID 38245732)
- [Air Pollutants results in increased abundance of Particulate Matter analog] which results in increased expression of ISL2 mRNA (PMID 38156290)
- [Air Pollutants results in increased abundance of Particulate Matter] which affects the methylation of and affects the expression of ISLR mRNA (PMID 33212358)
- [Air Pollutants results in increased abundance of Particulate Matter] which results in decreased expression of ISOC1 mRNA (PMID 37586242)
- [Air Pollutants results in increased abundance of [Acrolein co-treated with methacrylaldehyde co-treated with alpha-pinene co-treated with Ozone]] which results in increased expression of and results in increased oxidation of IST1 mRNA (PMID 32699268)
- [Air Pollutants results in increased abundance of Ozone] which affects the expression of ISYNA1 mRNA (PMID 35430440)
- [Air Pollutants results in increased abundance of Particulate Matter analog] which results in decreased expression of ISYNA1 mRNA (PMID 38156290)
- [Air Pollutants results in increased abundance of Particulate Matter] which results in decreased expression of ISYNA1 mRNA (PMID 38156290)
- [Air Pollutants results in increased abundance of Particulate Matter] which results in increased expression of ISYNA1 mRNA (PMID 37586242)
- [Smoke results in increased abundance of Air Pollutants] which results in increased expression of ISYNA1 mRNA (PMID 38245732)
- [Air Pollutants results in increased abundance of Particulate Matter] which results in decreased expression of ITFG1 mRNA (PMID 37586242)
- [Air Pollutants results in increased abundance of Ozone] which affects the expression of ITFG2 mRNA (PMID 35430440)
- [Air Pollutants results in increased abundance of Particulate Matter analog] which results in decreased expression of ITGA1 mRNA (PMID 38156290)
- [Air Pollutants results in increased abundance of Particulate Matter] which results in decreased expression of ITGA1 mRNA (PMID 38156290)
- [Air Pollutants results in increased abundance of [Acrolein co-treated with methacrylaldehyde co-treated with alpha-pinene co-treated with Ozone]] which results in increased expression of ITGA10 mRNA (PMID 32699268)
- [Air Pollutants results in increased abundance of Particulate Matter] which results in increased expression of ITGA2 mRNA (PMID 38156290)
- [Air Pollutants results in increased abundance of Particulate Matter] which results in decreased expression of ITGA2B mRNA (PMID 38200189)
- [Air Pollutants results in increased abundance of [Acrolein co-treated with methacrylaldehyde co-treated with alpha-pinene co-treated with Ozone]] which results in decreased expression of ITGA3 mRNA (PMID 32699268)
- [Air Pollutants results in increased abundance of [Acrolein co-treated with methacrylaldehyde co-treated with alpha-pinene co-treated with Ozone]] which results in increased oxidation of ITGA6 mRNA (PMID 32699268)
- [Air Pollutants results in increased abundance of Particulate Matter] which results in decreased expression of ITGA6 mRNA (PMID 38156290)
- [Air Pollutants results in increased abundance of Particulate Matter] which results in increased expression of ITGA9 mRNA (PMID 37586242)
- [Air Pollutants results in increased abundance of Ozone] which affects the expression of ITGAD mRNA (PMID 35430440)
- [Air Pollutants results in increased abundance of Particulate Matter] which results in decreased expression of ITGAE mRNA (PMID 37586242)
- [Air Pollutants results in increased abundance of Particulate Matter] which results in increased expression of ITGAL mRNA (PMID 37586242)
- [Air Pollutants results in increased abundance of [Acrolein co-treated with methacrylaldehyde co-treated with alpha-pinene co-treated with Ozone]] which results in decreased expression of and results in increased oxidation of ITGAV mRNA (PMID 32699268)
- [Air Pollutants results in increased abundance of Particulate Matter] which results in decreased expression of ITGAV mRNA (PMID 37586242)
